MNXR133870: cysteine--tRNA ligase

Reaction: diphosphate + Selenocysteinyl-tRNA(Cys) + AMP = a tRNACys + ATP + L-selenocysteine
Not balanced or not checked.
Compounds:
- diphosphate (MNXM11; chebi:33019), HO7P2, charge -3, SMILES [H]OP(=O)([O-])OP(=O)([O-])[O-]
- Selenocysteinyl-tRNA(Cys) (MNXM169094; sabiorkM:23677)
- AMP (MNXM728294; chebi:456215), C10H12N5O7P, charge -2, SMILES NC1=NC=NC2=C1N=CN2[C@@H]1O[C@H](COP(=O)([O-])[O-])[C@@H](O)[C@H]1O
- a tRNACys (MNXM162355; metacycM:CYS-tRNAs), C28H34N11O21P3*, charge -3, SMILES [*]OP(=O)([O-])OC[C@H]1O[C@@H](N2C=CC(N)=NC2=O)[C@H](O)[C@@H]1OP(=O)([O-])OC[C@H]1O[C@@H](N2C=CC(N)=NC2=O)[C@H](O)[C@@H]1OP(=O)([O-])OC[C@H]1O[C@@H](N2C=NC3=C(N)N=CN=C32)[C@H](O)[C@@H]1O
- ATP (MNXM3; chebi:30616), C10H12N5O13P3, charge -4, SMILES NC1=NC=NC2=C1N=CN2[C@@H]1O[C@H](COP(=O)([O-])OP(=O)([O-])OP(=O)([O-])[O-])[C@@H](O)[C@H]1O
- L-selenocysteine (MNXM732923; chebi:57843), C3H7NO2Se, charge 0, SMILES [NH3+][C@@H](C[SeH])C(=O)[O-]
EC numbers: 6.1.1.16 (cysteine--tRNA ligase)

The same reaction in each source database:
- SABIO-RK 9642: ATP + Selenocysteine + tRNA(Cys) = Diphosphate + AMP + Selenocysteinyl-tRNA(Cys)
